SPR28 (SGD:S000002626)
GO-CAM causal activity model. Organism: Saccharomyces cerevisiae S288C.

Annotated activities:
- SPR28 acts in ascospore formation [mutant phenotype: PMID 18826657]
- SPR28 has structural molecule activity [sequence similarity: PMID 8885406]
Other statements:
- SPR28 (located in ascospore wall) [direct assay: PMID 8885406]
- SPR28 (located in cytosol) [high throughput direct assay: PMID 26928762]
- SPR28 (located in meiotic spindle) [direct assay: PMID 18826657]
- SPR28 (located in prospore membrane) [direct assay: PMID 18826657]
- SPR28 (located in spindle microtubule) [direct assay: PMID 18826657]
- SPR28 (part of septin complex) [direct assay: PMID 18826657]